Protein: Ppif (peptidylprolyl isomerase F (cyclophilin F))
Species: Mus musculus
Database: PhosphoSitePlus regulatory sites
Protein type: Cyclophilin; EC 5.2.1.8; Isomerase; Mitochondrial
UniProt: Q99KR7

Modified sites with a known effect (1):
- S42 phosphorylation: ARGANSSsGNPLVYL | function: molecular association, regulation | protein binding: ATP5A1 (induced) | note: S42D increased interaction and cell death compared to S42A mutant | PMID 30165576
